13 reactions in ModelSEED biochemistry, ordered through shared intermediates.

1. Sedoheptulose 1,7-bisphosphate <=> Glycerone-phosphate + D-Erythrose4-phosphate
  Sedoheptulose 1,7-bisphosphate D-glyceraldehyde-3-phosphate-lyase, rxn01334; EC 4.1.2.-, 4.1.2.13; dG'0 4.1 +/- 0.7 kcal/mol (eQuilibrator)
2. beta-D-Fructose 1,6-bisphosphate <=> Glycerone-phosphate + Glyceraldehyde3-phosphate
  beta-D-fructose-1,6-bisphosphate D-glyceraldehyde-3-phosphate-lyase (glycerone-phosphate-forming), rxn15116; EC 4.1.2.13; dG'0 5.6 +/- 0.5 kcal/mol (openTECR)
3. Glyceraldehyde3-phosphate <=> Glycerone-phosphate
  D-glyceraldehyde-3-phosphate aldose-ketose-isomerase, rxn00747; EC 5.3.1.1; dG'0 -1.9 +/- 0.1 kcal/mol (openTECR)
4. H2O + Sedoheptulose 1,7-bisphosphate => Phosphate + Sedoheptulose7-phosphate
  Sedoheptulose 1,7-bisphosphate 1-phosphohydrolase, rxn01345; EC 3.1.3.11, 3.1.3.37; dG'0 -4.2 +/- 0.8 kcal/mol (eQuilibrator)
5. Glyceraldehyde3-phosphate + Sedoheptulose7-phosphate <=> ribose-5-phosphate + D-Xylulose5-phosphate
  Sedoheptulose-7-phosphate:D-glyceraldehyde-3-phosphate glycolaldehyde transferase, rxn01200; EC 2.2.1.1; dG'0 0.3 +/- 0.3 kcal/mol (openTECR)
6. ribose-5-phosphate <=> D-Ribulose5-phosphate
  D-ribose-5-phosphate aldose-ketose-isomerase, rxn00777; EC 5.3.1.6; dG'0 0.7 +/- 0.3 kcal/mol (openTECR)
7. ATP + D-Ribulose5-phosphate <=> ADP + H+ + D-Ribulose 1,5-bisphosphate
  ATP:D-ribulose-5-phosphate 1-phosphotransferase, rxn01111; EC 2.7.1.19; dG'0 -3.1 +/- 1.5 kcal/mol (dGPredictor)
8. H2O + CO2 + D-Ribulose 1,5-bisphosphate <=> 2 H+ + 2 3-Phosphoglycerate
  3-phospho-D-glycerate carboxy-lyase (dimerizing; D-ribulose-1,5-bisphosphate-forming), rxn00018; EC 4.1.1.39
9. ATP + 3-Phosphoglycerate <=> ADP + 1,3-Bisphospho-D-glycerate
  ATP:3-phospho-D-glycerate 1-phosphotransferase, rxn01100; EC 2.7.2.3; dG'0 4.9 +/- 0.3 kcal/mol (openTECR)
10. NADP + Phosphate + Glyceraldehyde3-phosphate <=> NADPH + H+ + 1,3-Bisphospho-D-glycerate
  D-glyceraldehyde-3-phosphate:NADP+ oxidoreductase (phosphorylating), rxn00782; EC 1.2.1.13, 1.2.1.59; dG'0 0.3 +/- 1.5 kcal/mol (dGPredictor)
11. H2O + beta-D-Fructose 1,6-bisphosphate <=> Phosphate + beta-D-Fructose 6-phosphate
  beta-D-Fructose 1,6-bisphosphate 1-phosphohydrolase, rxn15494; EC 3.1.3.11; dG'0 -2.7 +/- 1.1 kcal/mol (openTECR)
12. Glyceraldehyde3-phosphate + beta-D-Fructose 6-phosphate <=> D-Xylulose5-phosphate + D-Erythrose4-phosphate
  beta-D-Fructose 6-phosphate:D-glyceraldehyde-3-phosphate glycolaldehyde transferase, rxn15271; EC 2.2.1.1; dG'0 1.8 +/- 0.4 kcal/mol (openTECR)
13. D-Ribulose5-phosphate <=> D-Xylulose5-phosphate
  D-Ribulose-5-phosphate 3-epimerase, rxn01116; EC 5.1.3.1; dG'0 -0.2 +/- 0.3 kcal/mol (openTECR)

These steps belong to the MetaCyc pathway Calvin-Benson-Bassham cycle.
Classes: ; Ethylene Biosynthesis; Storage Compound Biosynthesis; Autotrophic CO2 Fixation; CO2 Fixation; Fermentation to Alcohols; C1 Compound Utilization and Assimilation; ; Plant Hormone Biosynthesis; Sugar Biosynthesis; Hormone Biosynthesis; Generation of Precursor Metabolite and Energy; Carbohydrate Biosynthesis; Degradation/Utilization/Assimilation
Contained in: oxygenic photosynthesis; ethylene biosynthesis V (engineered); photosynthetic 3-hydroxybutanoate biosynthesis (engineered); 1-butanol autotrophic biosynthesis (engineered)
Contains: pentose phosphate pathway (partial)